# coenzyme F420-1:gamma-L-glutamate ligase
EC 6.3.2.34
Class: Ligases > Forming carbon-nitrogen bonds > Acid-D-amino-acid ligases (peptide synthases)
Systematic name: L-glutamate:coenzyme F420-1 ligase (GDP-forming)
Also called: F420:gamma-glutamyl ligase; CofE-AF; MJ0768; CofE

[Reaction]
  GTP + coenzyme F420-1 + L-glutamate = GDP + phosphate + coenzyme gamma-F420-2

[Reactions in KEGG]
  Coenzyme F420-1 + GTP + L-Glutamate <=> Coenzyme F420 + GDP + Orthophosphate (R09400)

[Substrates]
  GTP; coenzyme F420-1; L-glutamate

[Products]
  GDP; phosphate; coenzyme gamma-F420-2

[Pathways]
  Methane metabolism (map00680)
  Metabolic pathways (map01100)
  Microbial metabolism in diverse environments (map01120)

[Comment]
  This protein catalyses the successive addition of two glutamate residues to factor 420 (coenzyme F420) by two distinct and independent reactions. In the first reaction (EC 6.3.2.31, coenzyme F420-0:L-glutamate ligase) the enzyme attaches a glutamate via its alpha-amine group to F420-0. In the second reaction, which is described here, the enzyme catalyses the addition of a second L-glutamate residue to the gamma-carboxyl of the first glutamate.

[Orthologs]
  dehydro coenzyme F420 reductase / coenzyme F420-0:L-glutamate ligase / coenzyme F420-1:gamma-L-glutamate ligase (fbiB, K24998)
  coenzyme F420-0:L-glutamate ligase / coenzyme F420-1:gamma-L-glutamate ligase (cofE, K12234)

[History]
  EC 6.3.2.34 created 2010, modified 2023

[References]
  Li H et al. CofE catalyzes the addition of two glutamates to F420-0 in F420 coenzyme biosynthesis in Methanococcus jannaschii. Biochemistry 42:9771-8 (2003) PMID:12911320
  Nocek B et al. Structure of an amide bond forming F(420):gamma-glutamyl ligase from Archaeoglobus fulgidus -- a member of a new family of non-ribosomal peptide synthases. J Mol Biol 372:456-69 (2007) PMID:17669425
